Caption: Biochemical interactions between altered glycerophosphocholine (GPC), lipid and glucose metabolic pathways in cancer. Most cancer cells display increased de novo lipid synthesis, as well as activated glycolysis and GPC metabolism. Glycolysis, in which glucose is catabolized to pyruvate, provides various metabolites for lipid synthesis, including diacylglycerol (DAG). (Abbreviations: Acetoacetyl-ACP, acetoacetyl-acyl carrier protein; Cho, free choline, CDP-choline, cytidine diphosphate choline; CMP, cytidine monophosphate; DAG, diacylglycerol; DHAP, dihydroxyacetone phosphate; FA, fatty acid; Fru-6-P, fructose-6-phosphate; Fru-1,6-BP, fructose-1,6-bisphosphate; Glc, glucose; Glc-6-P, glucose-6-phosphate; GPC, glycerophosphocholine; GA-3-P, glyceraldehyde-3-phosphate; G-3-P, 3-phosphoglycerate; Gro-3-P, glycerol-3-phosphate; PEPyr, phosphoenolpyruvate; PtdCho, phosphotidylcholine; Pyr, pyruvate; PA, phosphatidate; PG, phosphoglyceride)
Paper: Focus on the glycerophosphocholine pathway in choline phospholipid metabolism of cancer. Kanchan Sonkar, et al. NMR Biomed. ;32(10):e4112-e4112. PMC6803034, F9
Pathway figure: Biochemical interactions between altered glycerophosphocholine (GPC), lipid and glucose metabolic pathways in cancer
